Pathway figure: IL‐4‐induced changes in metabolism and their effects on gene expression
Paper: Integration of transcriptional and metabolic control in macrophage activation. Gioacchino Natoli, et al. EMBO Rep. 2021 Sep 6;22(9):e53251. PMC8419687, F2
Automatic matches of the figure's words to Homo sapiens gene names (unchecked): STAT6, IRF4, CD36, ARG1, EIF5A

Caption: (A) In response to IL‐4 stimulation, glycolysis is increased; the TCA cycle remains intact and both fatty acid uptake and metabolism are enhanced via regulation of metabolic genes by STAT6 and PPARγ. (B) Alpha‐ketoglutarate, an intermediate of the TCA cycle, acts as a co‐substrate of lysine demethylases such as JMJD3 to remove the repressive H3K27me3 mark, eventually activating gene transcription. (C) Glutamine and glucose are employed via the Glutamine‐UDP‐GlcNac pathway to glycosylate proteins involved in M2 macrophage function such as CD206 and MGL. (D) Arginase 1, upregulated by IL‐4, converts arginine to ornithine which is used in polyamine biosynthesis. Ornithine can be also further metabolized to spermidine which was found to be involved in the hypusination of translation factor eIF5A, which controls the production of key mitochondrial proteins involved in the TCA cycle and OXPHOS.
